Text mining of the figure suggests these Homo sapiens genes: NALCN, ASIC1, ASIC2, ASIC3, ASIC4, ASIC5, CATSPER1, CATSPER2, CATSPER3, CATSPER4, CATSPERB, CATSPERD, CATSPERG, ITPR1, ITPR2, ITPR3, KCNJ1, KCNJ10, KCNJ11, KCNJ12, KCNJ13, KCNJ14, KCNJ15, KCNJ16, KCNJ18, KCNJ2, KCNJ3, KCNJ4, KCNJ5, KCNJ6, KCNJ8, KCNJ9, KCNK1, KCNK10, KCNK12, KCNK13, KCNK15, KCNK16, KCNK17, KCNK18, KCNK2, KCNK3, KCNK4, KCNK5, KCNK6, KCNK7, KCNK9, KCNT1, KCNT2, KCNMA1, KCNN1, KCNN2, KCNN3, KCNN4, KCNU1, KCNA1, KCNA10, KCNA2, KCNA3, KCNA4, KCNA5, KCNA6, KCNA7, KCNB1, KCNB2, KCNC1, KCNC2, KCNC3, KCNC4, KCND1, KCND2, KCND3, KCNF1, KCNG1, KCNG2, KCNG3, KCNG4, KCNQ1, KCNQ2, KCNQ3, KCNQ4, KCNQ5, KCNS1, KCNS2, KCNS3, KCNV1, KCNV2, RYR1, RYR2, RYR3, SCNN1A, SCNN1B, SCNN1D, SCNN1G, TPCN1, TPCN2, CACNA1A, CACNA1B, CACNA1C, CACNA1D, CACNA1E, CACNA1F, CACNA1G, CACNA1H, CACNA1I, CACNA1S, CACNA2D1, CACNA2D2, CACNA2D3, CACNA2D4, CACNB1, CACNB2, CACNB3, CACNB4, CACNG1, CACNG2, CACNG3, CACNG4, CACNG5, CACNG6, CACNG7, CACNG8, KCNH1, KCNH2, KCNH3, KCNH4, KCNH5, KCNH6, KCNH7, KCNH8, SCN10A, SCN11A, SCN1A, SCN2A, SCN3A, SCN4A, SCN5A, SCN8A, SCN9A, SCN1B, SCN2B, SCN3B, SCN4B, NACA, ATP8A2, GNAO1, GNAI1, GNAI2, GNAI3, GNAT1, GNAT2, GNAT3, GNAZ, GNAS, GNAL, GNAQ, GNA11, GNA14, GNA15, GNA12, GNA13, GCG, GLP1R, ZGLP1, FUT3

Caption: Receptor occupancy by GLP-1 leads to activation of Gsα proteins and stimulation of adenylyl cyclase. This step results in cAMP production and requires extracellular Na+. The cAMP activates Ca-NS channels that are also activated by cytosolic Ca2+ and which fail to respond to cAMP when [Ca2+]i is very low. The opening of these channels generates IcAMP, an inward Na+ current. IcAMP results in membrane depolarization (ΔVm) and raises [Ca2+]i by activation of VDCCs. IcAMP may also promote a rise of [Na+]i which slows or reverses Na+/Ca2+ exchange. The rise of [Ca2+]i which is secondary to the slowing of Na+/Ca2+ exchange may then, in turn, promote Ca2+-induced Ca2+ release (CICR) from intracellular Ca2+ stores. Ca2+-induced Ca2+ release may also result from the initial rise of [Ca2+]i due to the opening of VDCCs. Release of Ca2+ from intracellular stores may also be favored by a more direct effect of cAMP on them.
Paper: Activation of a cAMP-regulated Ca2+-Signaling Pathway in Pancreatic β-Cells by the Insulinotropic Hormone Glucagon-like Peptide-1. George G. Holz, et al. J Biol Chem. ;270(30):17749-17757. PMC3505614, F9
Pathway figure: Activation of a cAMP-regulated Ca2+-Signaling Pathway in Pancreatic Beta-Cells by the Insulinotropic Hormone Glucagon-like Peptide-1
